Drug group: Caffeine
KEGG drug group DG00974

Class:
* Respiratory system agent
* DG01616  Xanthine derivative
* DG01612  Xanthine-type central nervous system stimulant
* Metabolizing enzyme substrate
* DG01892  CYP1A2 substrate
* DG02855  CYP2E1 substrate
* DG01633  CYP3A/CYP3A4 substrate
* DG02913  CYP3A4 substrate

Members:
* D00528  Caffeine (USP); Anhydrous caffeine (JP19)  <JP>
* D01453  Caffeine hydrate (JP19)  <JP>
* D07603  Caffeine citrate (USP)  <US>

Comment:
* ATC code: D11AX26 N06BC01
